Pathway figure: Molecular pathways associated with oxidative stress and their potential applications in radiotherapy (Review)
Paper: Molecular pathways associated with oxidative stress and their potential applications in radiotherapy (Review). Rui Liu, et al. Int J Mol Med. 2022 May;49(5):65. PMC8989428, F3
Candidate Homo sapiens genes, from OCR of the figure and alias matching: SLC3A2, SLC7A11, ATF4, GRB2, GPX4, BAX, CAT
Candidate Mus musculus genes, from OCR of the figure and alias matching: Erbb2, Slc3a2, Slc7a11, Atf4, Grb2, ras, Gpx4, Bax, Cat

Caption: Activation of oxidative stress-related pathways by radiotherapy. In response to IR, activated ErbB1 and ErbB2 (via interaction with one of the ligand-bound partners) induce the subsequent activation of downstream signaling pathways that include MAPK, PI3K/AKT and FoxO. The activation of the MAPK and PI3K/AKT signaling pathways increases the expression levels of Nrf2, thereby activating several antioxidant systems in response to oxidative stress. The FoxO-target genes include various genes encoding antioxidant proteins, which have a complex role in the induction of oxidative stress. It may not only activate the antioxidant system to promote tumor cell survival, but also promote apoptosis. NF-κB is another key pathway regulating the fine balance of the cellular redox status. The binding of the NF-κB proteins to DNA regulates the transcription of various potential antioxidant targets. In addition, IR activates the SLC7A11/GPX4 axis, which is considered to be one of the most important means of regulating oxidative stress via the ferroptotic pathway. IR, ionizing radiation; ErbB, Erb-b receptor tyrosine kinase; FoxO, forkhead box protein O; SLC7A11, solute carrier family 7 member 11; GPX4, glutathione reductase 4; SOD, superoxide dismutase; CAT, catalase; Trx, thioredoxin; Nrf2, nuclear factor-erythroid factor 2-related factor 2.
